Mitochondrial quality control by the p38 stress kinase
Mitochondrial Stress Signalling: HTRA2 and Parkinson's Disease. Enrico Desideri, et al. Int J Cell Biol. 2012;2012:607929. PMC3362845, F2

Modulation of mitochondrial quality control by the p38 stress kinase. When mitochondrial stress occurs, ROS production results in the activation of p38. Through its downstream effectors, PINK1 and CDK5, this pathway results in an increase in the proteolytic activity of mitochondrial HTRA2, which in turn contributes to the suppression of mitochondrial damage by enhancing protein quality control. By promoting the recruitment of cytosolic parkin to damaged mitochondria, PINK1 can also contribute to the clearance of these organelles through mitophagy. Antioxidant systems modulate the levels of ROS and can therefore affect signalling from p38 to either PINK1 or CDK5. Yellow: mitochondrial proteins; cyan: cytosolic proteins.
